3 reactions in ModelSEED biochemistry, ordered through shared intermediates.

1. rxn00342 | L-Asparagine amidohydrolase | H2O + L-Asparagine <=> NH3 + L-Aspartate | EC 3.5.1.1, 3.5.1.38
2. rxn00260 | L-Aspartate:2-oxoglutarate aminotransferase | 2-Oxoglutarate + L-Aspartate <=> L-Glutamate + Oxaloacetate | EC 2.6.1.1; dG'0 1.1 +/- 0.1 kcal/mol (openTECR)
3. rxn02452 | N4-(beta-N-Acetyl-D-glucosaminyl)-L-asparagine amidohydrolase | H2O + N4-(Acetyl-beta-D-glucosaminyl)asparagine => L-Aspartate + H+ + N-Acetyl-beta-D-glucosaminylamine | EC 3.5.1.26

Name of this MetaCyc pathway: L-asparagine degradation III (mammalian)
Classes: L-asparagine Degradation; Proteinogenic Amino Acid Degradation; Amino Acid Degradation; Degradation/Utilization/Assimilation
Contains: L-asparagine degradation I; L-aspartate biosynthesis; L-aspartate degradation I